N-acetylneuraminate degradation in Brevibacillus brevis (strain 47 / JCM 6285 / NBRC 100599)

Class: Amino-sugar metabolism

Sub-pathway: D-fructose 6-phosphate from N-acetylneuraminate
Step 5 of 5: Glucosamine-6-phosphate deaminase, gene nagB (BBR47_45560), UniProt C0ZJF8, EC 3.5.99.6
  alpha-D-glucosamine 6-phosphate + H2O = beta-D-fructose 6-phosphate + NH4(+) [RHEA:12172]
  Evidence for the pathway: by sequence model
